Albendazole
Taenia solium, Comparative Toxicogenomics Database, MeSH D015766

Albendazole results in decreased activity of protein:
- SOD1 (PMID 12117500)
